Regulator: CUL5
Type: protein
Organism: Homo sapiens
Identifier: Q93034
Protein name: Cullin-5

Targets:
- CUL5 up-regulates the activity of ARIH2 by binding. PMID 24076655
- CUL5 is a component of Elongin E3-Cul-5 (complex). PMID 19300455
- CUL5 destabilizes DAB1 by polyubiquitination. PMID 24210661